Class: enzyme

Ligands:
1. ISA-2011B (inhibitor, inhibition; human; PMID 25071204)

Target: phosphatidylinositol-4-phosphate 5-kinase type 1 alpha
Family: Phosphatidylinositol phosphate kinases; Type I PIP kinases (1-phosphatidylinositol-4-phosphate 5-kinase family)
Genes: human PIP5K1A; mouse Pip5k1a; rat Pip5k1a